Reaction: 1-Acyl-sn-glycero-3-phosphoethanolamine (18:1(9Z)) + (9Z,12Z)-octadecadienoyl-CoA = Phosphatidylethanolamine (18:1(9Z)/18:2(9Z,12Z)) + CoA
Not balanced or not checked.
Compounds:
- 1-Acyl-sn-glycero-3-phosphoethanolamine (18:1(9Z)) (MNXM145880; biggM:1agpe1819Z)
- (9Z,12Z)-octadecadienoyl-CoA (MNXM735506; chebi:57383), C39H62N7O17P3S, charge -4, SMILES CCCCC/C=C\C/C=C\CCCCCCCC(=O)SCCNC(=O)CCNC(=O)[C@H](O)C(C)(C)COP(=O)([O-])OP(=O)([O-])OC[C@H]1O[C@@H](N2C=NC3=C2N=CN=C3N)[C@H](O)[C@@H]1OP(=O)([O-])[O-]
- Phosphatidylethanolamine (18:1(9Z)/18:2(9Z,12Z)) (MNXM146447; biggM:pe1819Z1829Z12Z)
- CoA (MNXM727276; chebi:57287), C21H32N7O16P3S, charge -4, SMILES CC(C)(COP(=O)([O-])OP(=O)([O-])OC[C@H]1O[C@@H](N2C=NC3=C2N=CN=C3N)[C@H](O)[C@@H]1OP(=O)([O-])[O-])[C@@H](O)C(=O)NCCC(=O)NCCS

The same reaction in each source database:
- BiGG: Coenzyme A + Phosphatidylethanolamine (18:1(9Z)/18:2(9Z,12Z)) = Linoleic coenzyme A + 1-Acyl-sn-glycero-3-phosphoethanolamine (18:1(9Z))
- ModelSEED: 1-Acyl-sn-glycero-3-phosphoethanolamine (18:1(9Z)) + linoleic coenzyme A = CoA + phosphatidylethanolamine (18:1(9Z)/18:2(9Z,12Z))

Names: 1-acylglycerophosphoethanolamine O-acyltransferase (18:1(9Z)/18:2(9Z,12Z)); R_1AGPEAT1819Z1829Z12Z

Source identifiers: BiGG 1AGPEAT1819Z1829Z12Z, ModelSEED rxn35151
MetaNetX MNXR94706
